# LILRB2 (leukocyte immunoglobulin like receptor B2)

Organism: Homo sapiens
Source: PhosphoSitePlus regulatory sites

Modified sites with a known effect (3):
- Y532 phosphorylation: DAQEENLyAAVKDTQ | function: molecular association, regulation; phosphorylation | protein binding: CSK (induced); SHP-1 (induced) | note: Mutation of Y533 prevented binding in vivo. ;  necessary for serotonin release; tyrosine phosphorylation of ILT2 | PMID 11907092; 15474475
- Y561 phosphorylation: EAPQDVTyAQLHSLT | function: molecular association, regulation | protein binding: CSK (induced); SHP-1 (induced) | note: Mutation of Y533 prevented binding in vivo. | PMID 11907092; 15474475
- Y591 phosphorylation: PPAEPSIyATLAIH_ | function: molecular association, regulation | protein binding: CSK (induced); SHP-1 (induced) | note: Mutation of Y533 prevented binding in vivo. | PMID 11907092; 15474475

Protein type: Membrane protein, integral; Receptor, misc.
UniProt: Q8N423
